Caption: Modulation of PD-L1 expression by EGFR-mediated signaling. PD-L1 expression is induced through activation of EGFR signaling pathway mediated by activating EGFR mutations or EGF treatment.
Paper: Immune Responses to Epidermal Growth Factor Receptor (EGFR) and Their Application for Cancer Treatment. Tetsuro Sasada, et al. Front Pharmacol. 2016;7:405. PMC5080289, FIGURE 2
Pathway figure: PD-L1 expression by EGFR-mediated signaling
